Regulation of mammalian target of rapamycin complex (mTORC) signaling networks
Nutrition Strategies to Improve Physical Capabilities in Duchenne Muscular Dystrophy. J. Davoodi, et al. Phys Med Rehabil Clin N Am. ;23(1):187-xiii. PMC3437319, F2

Regulation of mammalian target of rapamycin complex (mTORC) signaling networks. Growth factors/mitogens (insulin, epidermal growth factor) and nutrients (eg, amino acids, energy) promote mTORC1 signaling via phosphorylation cascades that converge on tuberous sclerosis complex (TSC) and the mTORCs themselves. Insulin signals via its receptor (Insulin-R) to activate the phosphatidylinositol 3-kinase (PI3K)/Akt/TSC/Rheb pathway; amino acid sufficiency signals via hVps34 and the Rag and RalA guanosine triphosphatases; and energy sufficiency suppresses AMP-activated protein kinase (AMPK). Insulin/PI3K signaling likely promotes mTORC2 signaling via an unknown pathway. An mTORC1/S6 protein kinase (S6K)-mediated negative feedback loop signals via 2 pathways to suppress PI3K/mTORC2/Akt signaling. AA, amino acids; AMP, adenosine monophosphate; ATP, adenosine triphosphate; 4EBP-1, 4E-binding protein-1; eIF4E, eukaryotic initiation factor 4E; ERK, extracellular signal–regulated kinase; IRS1, Insulin Receptor Substrate 1; PDK1, Phosphoinositide Dependent Protein Kinase 1; S6, S6 Ribosomal Protein.

Text mining of the figure suggests these Homo sapiens genes: IRS1, PDK1, TSC1, TSC2, RHEB, EIF4E
